Pathway figure: Phosphatidylinositol 5-phosphate is a second messenger important for cell migration
Paper: Phosphatidylinositol 5-phosphate is a second messenger important for cell migration. Ellen Margrethe Haugsten, et al. Commun Integr Biol. 2013 Sep 1;6(5):e25446. PMC3829926
Text mining of the figure suggests these Homo sapiens genes: PIKFYVE, PI3, MTMR3

Caption: Figure 1. Schematic representation of the pathway for PI(4,5)P2synthesis via PI5P. The lipid part of the phosphoinositides is shown in blue, the inositol headgroup in black and the phosphorylated sites in green.
